hypothetical protein (PA0142)

Organism: Pseudomonas aeruginosa PAO1
Location: Cytoplasmic
Specific function: hydrolase activity, acting on carbon-nitrogen (but not peptide) bonds, hydrolase activity

Gene Ontology
Function: hydrolase activity, acting on carbon-nitrogen (but not peptide) bonds; hydrolase activity